# LCAT3, phospholipase A(1) LCAT3 (Arabidopsis thaliana)

Lipid-related gene in the LIPID MAPS Proteome Database (LMP010857). Gene ID 821286. UniProt Q93V61.

Synonyms: ARABIDOPSIS LECITHIN:CHOLESTEROL ACYLTRANSFERASE 3; ATLCAT3; LCAT3; lecithin:cholesterol acyltransferase 3; T21P5.27; T21P5_27
Alternate names: phospholipase A(1) LCAT3
EC Number: 3.1.1.32
Biophysicochemical Properties: pH dependence: Optimum pH is 6.0-6.5. {ECO:0000269 PubMed:15355352}; Temperature dependence: Optimum temperature is 60 to 65 degrees Celsius. {ECO:0000269 PubMed:15355352};
Catalytic Activity: Phosphatidylcholine + H(2)O = 2- acylglycerophosphocholine + a carboxylate.
Function: Hydrolyzes the sn-1 acylester bond of phospholipids. Phosphatidylcholine, phosphatidylethanolamine and phosphatidic acid can be used as substrates. Weak activity with lysophosphatidylcholine and no activity with tripalmitoylglycerol and cholesteryl oleate. Seems to have a preference for unsaturated fatty acids at the sn-1 position. {ECO:0000269 PubMed:15355352}.
Similarity: Belongs to the AB hydrolase superfamily. Lipase family. {ECO:0000305}.
Subcellular Location: Microsome membrane {ECO:0000269 PubMed:15355352}; Peripheral membrane protein {ECO:0000269 PubMed:15355352}.
BioCyc pathways: phosphatidylcholine acyl editing; phospholipases
GO function: 1-acyl-2-lysophosphatidylserine acylhydrolase activity (IEA); O-acyltransferase activity (IEA); phosphatidylcholine 1-acylhydrolase activity (IEA); phosphatidylserine 1-acylhydrolase activity (IEA)
GO process: lipid catabolic process (IEA)
GO component: endoplasmic reticulum (IEA); membrane (IEA)
Domains: Alpha/Beta hydrolase fold; Lecithin:cholesterol/phospholipid:diacylglycerol acyltransferase